Possible Homo sapiens genes, matched automatically to the figure's text: CDA, DCK, SAMHD1, DCTD, DNMT1

Caption: Scheme of SAMHD1’s role in HMA metabolism and effector functions. Metabolic pathway of DAC and AZA.After their cellular uptake by nucleoside-specific transporters, AZA and DAC are activated and metabolically converted into the active nucleotides AZA-TP and DAC-TP, respectively, by sequential phosphorylation events. Importantly, a fraction of the intermediate AZA-DP can be converted to DAC-DP by ribonucleotide reductase (RNR). DAC-TP, but not AZA-TP, can activate and become hydrolyzed by SAMHD1. Strategies to interfere with SAMHD1 expression and function include degradation through Vpx-carrying virus-like particles (Vpx-VLPs), RNA interference or small-molecule inhibitors of SAMHD1’s triphosphohydrolase activity. See also Supplementary Fig. for details, figure created by Dr. Alessia Ruggieri, University of Heidelberg
Paper: Selective inactivation of hypomethylating agents by SAMHD1 provides a rationale for therapeutic stratification in AML. Thomas Oellerich, et al. Nat Commun. 2019;10:3475. PMC6677770, F7
Pathway figure: Scheme of SAMHD1’s role in HMA metabolism and effector functions
